# Monobutylphthalate
Type: chemical
Organism: Homo sapiens
Identifier: CHEBI:88522

Targets:
- Monobutylphthalate (chemical) up-regulates the activity of AHR by chemical activation. PMID 25081364
- Monobutylphthalate (chemical) up-regulates the activity of PPARA by chemical activation. PMID 16326050
- Monobutylphthalate (chemical) up-regulates the activity of PPARG by chemical activation. PMID 16326050